5 reactions in ModelSEED biochemistry, ordered through shared intermediates.

1. taxusin,NADPH:oxygen 7-oxidoreductase (rxn16709): NADPH + O2 + H+ + Taxusin => H2O + NADP + 7beta-Hydroxytaxusin. EC 1.14.13.147
2. taxoid 7beta,2alpha-hydroxylase (rxn42625): O2 + Reduced flavin + 7beta-Hydroxytaxusin <=> H2O + H+ + Flavin + 2alpha, 7beta-dihydroxytaxusin
3. unnamed reaction (rxn44764): O2 + Reduced flavin + Taxusin <=> H2O + H+ + Flavin + 2alpha-hydroxytaxusin
4. unnamed reaction (rxn41246): O2 + Reduced flavin + 2alpha-hydroxytaxusin <=> H2O + H+ + Flavin + 2alpha, 7beta-dihydroxytaxusin. EC 1.14.13.147
5. unnamed reaction (rxn46236): O2 + Reduced flavin + Taxusin <=> H2O + H+ + Flavin + 7beta-Hydroxytaxusin

The MetaCyc pathway above is 2α,7β-dihydroxylation of taxusin.
Classes: Diterpenoid Biosynthesis; Terpenoid Biosynthesis; Secondary Metabolite Biosynthesis